Reaction: GM4-pool (MNXM164821) [side 1] = GM4-pool (MNXM164821) [side 2]
Mass and charge balanced. Transport between compartments.
Compounds:
- GM4-pool (MNXM164821; biggM:HC02154)

The same reaction in each source database:
- BiGG: GM4-pool [model boundary] = GM4-pool [extracellular]

Names: GM4-pool exchange

Source identifiers: BiGG EX_HC02154_e
MetaNetX MNXR142895
